# 3beta-hydroxysteroid-4beta-carboxylate:NAD+ 3-oxidoreductase (decarboxylating)
KEGG reaction R12361

Equation:
3beta-Hydroxy-4alpha-methylsteroid-4beta-carboxylate + NAD+ <=> 4alpha-Methyl-3-oxosteroid + NADH + CO2 + H+

Compounds:
  NAD+ (C00003, C21H28N7O14P2)
  NADH (C00004, C21H29N7O14P2)
  CO2 (C00011, CO2)
  H+ (C00080, H)
  3beta-Hydroxy-4alpha-methylsteroid-4beta-carboxylate (C22106)
  4alpha-Methyl-3-oxosteroid (C22107)

Substrate-product pairs:
  3beta-Hydroxy-4alpha-methylsteroid-4beta-carboxylate / 4alpha-Methyl-3-oxosteroid (RC01163)

Enzymes:
  3beta-hydroxysteroid-4beta-carboxylate 3-dehydrogenase (decarboxylating) (EC 1.1.1.417)

Comment:
  NADP+ (see R12362)

Cross-references:
  RHEA: 60087
